Single-Cell and Bulk RNASeq Profiling of COVID-19 Patients Reveal Immune and Inflammatory Mechanisms of Infection-Induced Organ Damage
Single-Cell and Bulk RNASeq Profiling of COVID-19 Patients Reveal Immune and Inflammatory Mechanisms of Infection-Induced Organ Damage. Alexandrea Bass, et al. Viruses. 2021 Dec;13(12):2418. PMC8706409, F10

Cardiac Hypertrophy pathway where orange proteins are upregulated. ANGII, inflammatory cytokines, and TNF—all increased during COVID-19 infection—upregulated the cardiac hypertrophy signaling pathway. Generated in Biorender.

Text mining of the figure suggests these Homo sapiens genes: RAF1, JAK2, STAT3, GATA4, ELK1, TNF, IKBKB
